Kinetic model of metabolic complementation
Metabolic Complementation in Bacterial Communities: Necessary Conditions and Optimality. Matteo Mori, et al. Front Microbiol. 2016;7:1553. PMC5054487, F1

Kinetic model of metabolic complementation. Two cell types (purple and gray) can both potentially produce the product P starting from a substrate S, passing through an intermediate metabolite X. The enzymes can be freely allocated to the pathway's reaction and consumption of P. The intermediate (X) and final (P) metabolites can cross the cell membranes by diffusion. Both bacteria and the host need the final product to grow; leading to consumption rates JP, 0, JP, 1, and JP, 2. In the case of the Buchnera/Serratia/Cinara consortium, the pathway is completely split across the two populations (ES, 2 and EX, 1 are absent).

Candidate Homo sapiens genes, from OCR of the figure and alias matching: TRGJP1, JPH1, FRMD6, RPS3A, GATD3, PTGER2, SPAG11B, ESS2, TRGJP2, JPH2
